Reaction: PMF [side 1] + citrate [side 1] + Mg(2+) [side 1] = PMF [side 2] + citrate [side 2] + Mg(2+) [side 2]
Mass and charge balanced. Transport between compartments.
Compounds:
- PMF (MNXM01; mnx:PMF), H, charge 1, SMILES [H+]
- citrate (MNXM1107752; chebi:16947), C6H5O7, charge -3, SMILES O=C([O-])CC(O)(CC(=O)[O-])C(=O)[O-]
- Mg(2+) (MNXM653; chebi:18420), Mg, charge 2, SMILES [Mg+2]

The same reaction in each source database:
- BiGG: Citrate [cytosol] + H+ [cytosol] + Magnesium [cytosol] = Citrate [extracellular] + H+ [extracellular] + Magnesium [extracellular]
- ModelSEED: H+ [outside] + Citrate [outside] + Mg [outside] = H+ [inside] + Citrate [inside] + Mg [inside]
- VMH: h [extracellular] + Citrate [extracellular] + magnesium [extracellular] => h [cytosol] + Citrate [cytosol] + magnesium [cytosol]

Names: Citrate transport in via Mg complex; Citrate-Mg2+:H+ symporter; CITt10; citrate transport in via Mg complex

Source identifiers: BiGG CITt10, ModelSEED rxn05214, VMH CITt10, VMH CITt10i
MetaNetX MNXR96740
